PPM1 (SGD:S000002843)
GO-CAM causal activity model. Organism: Saccharomyces cerevisiae S288C.

Annotated activities:
- PPM1 acts in protein-containing complex assembly [PMID 11060018]
- PPM1 acts in regulation of autophagy [PMID 23870128]
- PPM1 has protein C-terminal leucine carboxyl O-methyltransferase activity; input PPH21; input PPH22 [PMID 11060018]
Other statements:
- PPM1 has no recorded location [GO_REF:0000015]